# ubiquitin cross-reactive protein
KEGG ortholog K12159
Symbol: ISG15

## Pathways
* RIG-I-like receptor signaling pathway (map04622)
* Human papillomavirus infection (map05165)
* Epstein-Barr virus infection (map05169)
* Coronavirus disease - COVID-19 (map05171)

## Diseases
* IFN-gamma/IL-12 axis (H00089)

## Functional classification
* KEGG Orthology (KO) > Brite Hierarchies > Protein families: genetic information processing > Ubiquitin system
* Ubiquitin system > Ubiquitins and ubiquitin-like proteins > Ubiquitin-like proteins (UBLs)

## Genes in model organisms
* Homo sapiens (human): ISG15
* Mus musculus (house mouse): Isg15
* Rattus norvegicus (rat): Isg15

## References
* Zhao C et al. Human ISG15 conjugation targets both IFN-induced and constitutively expressed proteins functioning in diverse cellular pathways. Proc Natl Acad Sci U S A 102:10200-5 (2005) doi:10.1073/pnas.0504754102
* Blomstrom DC et al. Molecular characterization of the interferon-induced 15-kDa protein. Molecular cloning and nucleotide and amino acid sequence. J Biol Chem 261:8811-6 (1986) PMID:3087979
